Isopentenyl diphosphate biosynthesis via DXP pathway in Leifsonia xyli subsp. xyli (strain CTCB07)

Class: Isoprenoid biosynthesis

Sub-pathway: isopentenyl diphosphate from 1-deoxy-D-xylulose 5-phosphate
Step 1 of 6: 1-deoxy-D-xylulose 5-phosphate reductoisomerase, gene dxr (Lxx12180), UniProt Q6AEY1, EC 1.1.1.267
  1-deoxy-D-xylulose 5-phosphate + NADPH + H(+) => 2-C-methyl-D-erythritol 4-phosphate + NADP(+) [RHEA:13717]
  Cofactors: Mg(2+), Mn(2+)
  Function: Catalyzes the NADPH-dependent rearrangement and reduction of 1-deoxy-D-xylulose-5-phosphate (DXP) to 2-C-methyl-D-erythritol 4-phosphate (MEP).
  Evidence for the pathway: by sequence model
Step 2 of 6: Bifunctional enzyme IspD/IspF, gene ispDF (Lxx18250), UniProt Q6ADI0, EC 2.7.7.60, 4.6.1.12
  2-C-methyl-D-erythritol 4-phosphate + CTP + H(+) = 4-CDP-2-C-methyl-D-erythritol + diphosphate [RHEA:13429]
  4-CDP-2-C-methyl-D-erythritol 2-phosphate = 2-C-methyl-D-erythritol 2,4-cyclic diphosphate + CMP [RHEA:23864]
  Cofactors: a divalent metal cation
  Evidence for the pathway: by sequence model
Step 3 of 6: 4-diphosphocytidyl-2-C-methyl-D-erythritol kinase, gene ispE (Lxx17480), UniProt Q6ADP2, EC 2.7.1.148
  4-CDP-2-C-methyl-D-erythritol + ATP = 4-CDP-2-C-methyl-D-erythritol 2-phosphate + ADP + H(+) [RHEA:18437]
  Function: Catalyzes the phosphorylation of the position 2 hydroxy group of 4-diphosphocytidyl-2C-methyl-D-erythritol.
  Evidence for the pathway: by sequence model
Step 4 of 6: Bifunctional enzyme IspD/IspF, gene ispDF (Lxx18250), UniProt Q6ADI0, EC 2.7.7.60, 4.6.1.12
  2-C-methyl-D-erythritol 4-phosphate + CTP + H(+) = 4-CDP-2-C-methyl-D-erythritol + diphosphate [RHEA:13429]
  4-CDP-2-C-methyl-D-erythritol 2-phosphate = 2-C-methyl-D-erythritol 2,4-cyclic diphosphate + CMP [RHEA:23864]
  Cofactors: a divalent metal cation
  Evidence for the pathway: by sequence model
Step 5 of 6: 4-hydroxy-3-methylbut-2-en-1-yl diphosphate synthase (flavodoxin), gene ispG (Lxx12200), UniProt Q6AEX9, EC 1.17.7.3
  (2E)-4-hydroxy-3-methylbut-2-enyl diphosphate + oxidized [flavodoxin] + H2O + 2 H(+) = 2-C-methyl-D-erythritol 2,4-cyclic diphosphate + reduced [flavodoxin] [RHEA:43604]
  Cofactors: [4Fe-4S] cluster
  Evidence for the pathway: by sequence model
Step 6 of 6: 4-hydroxy-3-methylbut-2-enyl diphosphate reductase, gene ispH (Lxx16760), UniProt Q6ADV0, EC 1.17.7.4
  isopentenyl diphosphate + 2 oxidized [2Fe-2S]-[ferredoxin] + H2O = (2E)-4-hydroxy-3-methylbut-2-enyl diphosphate + 2 reduced [2Fe-2S]-[ferredoxin] + 2 H(+) [RHEA:24488]
  dimethylallyl diphosphate + 2 oxidized [2Fe-2S]-[ferredoxin] + H2O = (2E)-4-hydroxy-3-methylbut-2-enyl diphosphate + 2 reduced [2Fe-2S]-[ferredoxin] + 2 H(+) [RHEA:24825]
  Cofactors: [4Fe-4S] cluster
  Function: Catalyzes the conversion of 1-hydroxy-2-methyl-2-(E)-butenyl 4-diphosphate (HMBPP) into a mixture of isopentenyl diphosphate (IPP) and dimethylallyl diphosphate (DMAPP). Acts in the terminal step of the DOXP/MEP pathway for isoprenoid precursor biosynthesis.
  Evidence for the pathway: by sequence model
